Proposed organization and role of adenosine receptors in mitochondria
Mitochondrial Localization and Function of Adenosine Receptors. Alejandro Sánchez-Melgar, et al. Int J Biol Sci. 2025;21(5). PMC11900819, S4

Proposed organization and role of adenosine receptors in mitochondria. Adenosine receptors are localized in the plasma membrane and may undergo internalization via endocytosis, targeting the mitochondria and localizing mainly to the outer mitochondrial membrane, with the possibility of being translocated to the inner mitochondrial membrane. Within this context, they can be activated by mitochondrially derived adenosine, thereby modulating ATP synthesis through an as-yet-uncharacterized mechanism. This regulatory pathway may involve modifications in mitochondrial morphology and/or the function of specific electron transport chain complexes. Consequently, the adenosine receptors' signaling efficacy is likely augmented by this emerging bioenergetic function

Text mining of the figure suggests these Homo sapiens genes: DNAH8, ATP1A1, ATP1A2, ATP1A3, ATP1A4, ATP1B1, ATP1B2, ATP1B3, ATP1B4, GNAO1, GNAI1, GNAI2, GNAI3, GNAT1, GNAT2, GNAT3, GNAZ, ADRA1D, IGKV2D-29, GNAS, GNAL, GSC, ADO, APRT, MFAP1, NT5E, VDAC1, TOMM20, ATP8A2, WDTC1, HSPD1
